RARA (retinoic acid receptor alpha)
Homo sapiens, PhosphoSitePlus regulatory sites

Protein type: DNA-binding; Nuclear receptor; Oncoprotein; Transcription factor
UniProt: P10276

Modified sites with a known effect (10):
- S77 phosphorylation: EIVPSPPsPPPLPRI | function: activity, induced; protein degradation; molecular association, regulation; activity, inhibited; protein conformation | process: cell cycle regulation; carcinogenesis, induced; RNA stability, induced; transcription, induced; signaling pathway regulation; transcription, altered; apoptosis, inhibited; autophagy, inhibited; transcription, inhibited | protein binding: N-CoR1 (induced); RXRA (induced); SRC-3 (disrupted); PIN1 (induced); CCNH (induced) | other binding: DNA (induced) | PMID 11955452; 12054865; 15670742; 16769902; 19078967; 19917671; 21297158; 25849135; 33902658
- S96 phosphorylation: FVCQDKSsGYHYGVS | domain zf-C4 | function: activity, inhibited | process: transcription, inhibited | PMID 16417524
- K166 sumoylation: RNDRNKKkKEVPKPE | process: transcription, induced | PMID 19850744
- K171 sumoylation: KKKKEVPkPECSESY | process: transcription, induced | PMID 19850744
- T181 phosphorylation: CSESYTLtPEVGELI | function: protein degradation; ubiquitination | process: signaling pathway regulation | note: retinoid signaling | PMID 15657432; 21272161
- S219 phosphorylation: NSSEQRVsLDIDLWD | function: molecular association, regulation; intracellular localization; activity, inhibited | process: transcription, inhibited | protein binding: RXRA (disrupted) | PMID 20215566
- S369 phosphorylation: YVRKRRPsRPHMFPK | domain Hormone_recep | function: protein degradation; acetylation; molecular association, regulation; intracellular localization; activity, inhibited; protein conformation; phosphorylation | process: chromatin organization, altered; cell differentiation, induced; transcription, induced; transcription, inhibited; signaling pathway regulation | protein binding: SMRT (disrupted); RARA iso2 (induced); CCNH (induced); RXRA (disrupted); GTF2H1 (induced) | other binding: DNA (induced) | PMID 16769902; 19078967; 20215566; 23382200; 23637584; 27419624
- K399 sumoylation: AERVITLkMEIPGSM | domain Hormone_recep | function: intracellular localization | process: transcription, induced | PMID 19850744
- S445 phosphorylation: APPPGSCsPSLSPSS | function: protein degradation; ubiquitination | process: signaling pathway regulation | note: retinoid signaling | PMID 15657432; 21272161
- S461 phosphorylation: RSSPATHsP______ | function: protein degradation; ubiquitination | process: signaling pathway regulation | note: retinoid signaling | PMID 15657432; 21272161
